Schematic model of single-stranded positive-sense RNA viruses (ssRNA(+)) virus replication organelle biogenesis in the endoplasmic reticulum
Flavivirus Replication Organelle Biogenesis in the Endoplasmic Reticulum: Comparison with Other Single-Stranded Positive-Sense RNA Viruses. Masashi Arakawa, et al. Int J Mol Sci. 2019 May;20(9):2336. PMC6539296, F2

Schematic model of single-stranded positive-sense RNA viruses (ssRNA(+)) virus replication organelle biogenesis in the endoplasmic reticulum. After entry of the virus via the endocytosis pathway, its positive-stranded RNA genome is released into the cytoplasm by membrane fusion. Viral non-structural proteins are directly or indirectly interacted with lipid modifiers, which deform the endoplasmic reticulum (ER) membranes to create vesicle packets (VPs) for the replication of their genomic RNA. Newly synthesized ssRNA(+) is transported outside the VP to be used as a template for further viral protein synthesis or, alternatively, to the site of progeny virus particle assembly. The site of virus particle assembly is generally close to a VP pore. Reticulon (RTN) family proteins are involved in VP formation, and endosomal sorting complex required for transport (ESCRT) proteins can function in VP or virus particle formation. Progeny virus particles are sorted into coat protein complex II (COP II) vesicles and released via the conventional secretion pathway. Apart from this pathway, autophagosomes or EDEMosomes have been proposed to be involved in the formation of the ssRNA(+) virus replication compartment.
